Clpb (MGI:MGI:1100517)
GO-CAM causal activity model. Organism: Mus musculus.

Other statements:
- Clpb (located in mitochondrion) [PMID 18614015]